A drug

Properties:
* Formula: C6H13NO5
* Exact mass: 179.0794
* Mol weight: 179.17

Efficacy:
* Dietary supplement

This drug is Glucosamine (USAN/INN).
KEGG drug D04334
Also called: D-Glucosamine

Classification:
* Anatomical Therapeutic Chemical (ATC) classification > M MUSCULO-SKELETAL SYSTEM > M01 ANTIINFLAMMATORY AND ANTIRHEUMATIC PRODUCTS > M01A ANTIINFLAMMATORY AND ANTIRHEUMATIC PRODUCTS, NON-STEROIDS > M01AX Other antiinflammatory and antirheumatic agents, non-steroids > M01AX05 Glucosamine

Comment:
* Same as: C00329
* ATC code: M01AX05
* Chemical structure group: DG00760

Cross-references:
* CAS: 3416-24-8
* PubChem: 47206254
* PDB-CCD: GCS[PDBj] PA1[PDBj]
* LigandBox: D04334
* NIKKAJI: J10.582A
